Prokr2 (MGI:MGI:2181363)
Organism: Mus musculus
Type: Gene Ontology causal activity model

Annotated activities:
- Prokr2 has G protein-coupled receptor activity [author statement supported by traceable reference: PMID 12024206]
- Prokr2 acts causally upstream of or within circadian rhythm [direct assay: PMID 12024206]
- Prokr2 acts causally upstream of or within G protein-coupled receptor signaling pathway [author statement supported by traceable reference: PMID 12024206]